A lipid-related gene of Rattus norvegicus (LIPID MAPS Proteome Database).

EC Number: 3.1.3.48
Summary: catalyzes the hydrolysis of p-nitrophenyl phosphate; may play a role in synaptic transmission [RGD, Feb 2006]
Catalytic Activity: A phosphate monoester + H(2)O = an alcohol + phosphate.
Catalytic Activity: Protein tyrosine phosphate + H(2)O = protein tyrosine + phosphate.
Function: Acts on tyrosine phosphorylated proteins, low-MW aryl phosphates and natural and synthetic acyl phosphates.
Similarity: Belongs to the low molecular weight phosphotyrosine protein phosphatase family
Subcellular Location: Cytoplasm.
Subunit: Interacts with EPHA2; dephosphorylates EPHA2. Interacts with EPHB1 (By similarity). Isoform 1 interacts with the SH3 domain of SPTAN1
KEGG pathways: Adherens junction; Riboflavin metabolism
GO function: acid phosphatase activity (IDA); non-membrane spanning protein tyrosine phosphatase activity (IEA); protein tyrosine phosphatase activity (IDA); SH3 domain binding (IDA)
GO process: peptidyl-tyrosine dephosphorylation (IDA); synaptic transmission (IEP)
GO component: cytoplasm (IEA); neuron projection (IDA)
Domains: Ptyr_pPase_SF; Tyr_Pase_low_mol_wt_mml; Tyr_phospatase/Ars_reductase; Tyr_phospatase_low_mol_wt

The entry described above is Acp1, acid phosphatase 1, soluble (Rattus norvegicus).